MAP3K4: innate immunity interactions
Curated in InnateDB. Organism: Homo sapiens.

GADD45B interacts with MAP3K4 (physical association). anti tag coimmunoprecipitation, fibroblast, kidney, PMID 9827804; affinity chromatography technology, PMID 16256071; affinity chromatography technology, PMID 9827804; anti bait coimmunoprecipitation, PMID 16256071
GADD45G interacts with MAP3K4 (physical association). anti tag coimmunoprecipitation, fibroblast, kidney, PMID 9827804; affinity chromatography technology, PMID 9827804
GNB2L1 interacts with MAP3K4 (physical association). coimmunoprecipitation, epithelial cell, embryonic kidney cell line, PMID 18836437
Phosphorylation of MAP2K4 by MAP3K4 (phosphorylation; MAP2K4 as enzyme target, MAP3K4 as enzyme). in-gel kinase assay, PMID 9841871; in-gel kinase assay, PMID 9305639
Phosphorylation of MAP2K4 by MAP3K4 (phosphorylation; MAP3K4 as enzyme, MAP2K4 as enzyme target). in-gel kinase assay, PMID 9841871; in-gel kinase assay, PMID 9305639
Phosphorylation of MAP2K3 by MAP3K4 (phosphorylation; MAP2K3 as enzyme target, MAP3K4 as enzyme). in-gel kinase assay, PMID 9841871
Phosphorylation of MAP2K6 by MAP3K4 (phosphorylation; MAP2K6 as enzyme target, MAP3K4 as enzyme). in-gel kinase assay, PMID 9841871; in-gel kinase assay, PMID 9305639
Phosphorylation of MAP2K6 by MAP3K4 (phosphorylation; MAP3K4 as enzyme, MAP2K6 as enzyme target). in-gel kinase assay, PMID 9841871; in-gel kinase assay, PMID 9305639